Relations of Homo sapiens LINC00159 in Comparative Toxicogenomics Database, through Pathway Commons

LINC00159 is affected by benzo[a]pyrene [PMID 27901495]; bisphenol A [PMID 31601247]; rotenone [PMID 29955902].